# References for The Cytolethal Distending Toxin (CDT) Family (TC 1.C.98)

Magyar, L.B., E. Ábrahám, Z. Lipinszki, R.L. Tarnopol, N.K. Whiteman, V. Varga, D. Hultmark, I. Andó, and G. Cinege. (2025). Pore-Forming Toxin-Like Proteins in the Anti-Parasitoid Immune Response of Drosophila. J Innate Immun 17: 10-28.
Smith, J.L. and D.O. Bayles. (2006). The contribution of cytolethal distending toxin to bacterial pathogenesis. Crit. Rev. Microbiol. 32: 227-248.
Varon, C., I. Mocan, B. Mihi, C. Péré-Védrenne, A. Aboubacar, C. Moraté, M. Oleastro, F. Doignon, D. Laharie, F. Mégraud, and A. Ménard. (2014). Helicobacter pullorum cytolethal distending toxin targets vinculin and cortactin and triggers formation of lamellipodia in intestinal epithelial cells. J Infect Dis 209: 588-599.